Pathway figure: Turnover of circRNAs
Paper: The Biogenesis, Functions, and Roles of circRNAs in Bladder Cancer. Changjiu Li, et al. Cancer Manag Res. 2020;12:3673-3689. PMC7245432, F3
Possible Homo sapiens genes, matched automatically to the figure's text: AGO2, METTL3, YTHDF2

Caption: Turnover of circRNAs. (a) CircRNAs can be cleaved by extracellular vesicles. (b) CircRNAs with N6-methyladenosine (m6A) can be cleaved by endoribonucleolytic cleavage via the YTHDF2-HRSP12-RNase-P/MRP pathway. (c) CircRNAs can be bound by microRNAs (miRNAs) through miRNA binding sites and subsequently cleaved by protein agonaute 2 (AGO2).
